Organism: Homo sapiens
Type: enzyme
General function: Involved in transferase activity, transferring alkyl or aryl (other than methyl) groups
Domains: Prenyltransf (PF01255)

Reactions
reaction R05556 (experimental data)

Associated metabolites
Undecaprenyl diphosphate

Gene Ontology
Function: transferase activity, transferring alkyl or aryl (other than methyl) groups; transferase activity; catalytic activity

Protein: Dehydrodolichyl diphosphate synthase (gene DHDDS, UniProt Q5T0A2, HMDBP09225, locus 1p36.11)